MNXR165267: reaction in the MetaNetX namespace

Reaction: 2-methylpropanoyl-CoA (MNXM1104531) + 2,4-di(2-methyl)butanoyl-3-(4-methyl)pentanoyl-sucrose (MNXM818617) = CoA (MNXM727276) + 2,4-di(2-methyl)butanoyl-3-(4-methyl)pentanoyl-6-isobutanoyl-sucrose (MNXM818620)
Mass and charge balanced.
EC numbers: 2.3.1

The same reaction in each source database:
- MetaCyc RXN18C3-109: 2,4-di(2-methyl)butanoyl-3-(4-methyl)pentanoyl-sucrose + isobutanoyl-CoA => 2,4-di(2-methyl)butanoyl-3-(4-methyl)pentanoyl-6-isobutanoyl-sucrose + coenzyme A
